Protein phosphatase 2C homolog 1 (PTC1, UniProt P35182)

Organism: Saccharomyces cerevisiae S288C
EC: 3.1.3.16

Function
Type 2C protein phosphatase (PP2C); dephosphorylates Hog1p, inactivating osmosensing MAPK cascade; involved in Fus3p activation during pheromone response; deletion affects precursor tRNA splicing, mitochondrial inheritance, and sporulation. - Yeast Genome

Regulation
Protein phosphatase 2C homolog 1 inhibits (-) Mitogen-activated protein kinase HOG1
Protein phosphatase 2C homolog 1 inhibits (-) Dephosphorylated mitogen-activated protein kinase HOG1